# IGF1
Organism: Homo sapiens
Protein name: Insulin-like growth factor 1

Ligands in cell-cell communication lists:
1. IGF1R (Insulin-like growth factor 1 receptor): listed by HPMR (via LIANA); most lists have ligand and receptor the other way round
2. IGFBP1 (Insulin-like growth factor-binding protein 1): listed by OmniPath ligrecextra; stimulation; PMID 10407151, 16924115, 22578544, 10350456
3. IGFBP2 (Insulin-like growth factor-binding protein 2): listed by OmniPath ligrecextra; inhibition; PMID 11063745
4. IGFBP3 (Insulin-like growth factor-binding protein 3): listed by OmniPath ligrecextra; inhibition; PMID 10407151, 12735930, 9446566, 11600567, 1383255, 9497324, 22578544, 10823924
5. IGFBP4 (Insulin-like growth factor-binding protein 4): listed by OmniPath ligrecextra; inhibition; PMID 10407151, 15642270, 7683646, 16924115, 9722589
6. IGFBP5 (Insulin-like growth factor-binding protein 5): listed by OmniPath ligrecextra; inhibition; PMID 10407151, 1147105, 15642270, 9497324, 11447105
7. IGFBP6 (Insulin-like growth factor-binding protein 6): listed by OmniPath ligrecextra; inhibition; PMID 7683646, 16713569